Dsg3 (MGI:MGI:99499)
Organism: Mus musculus
Type: Gene Ontology causal activity model

Annotated activities:
- Dsg3 acts causally upstream of or within cell adhesion [author statement supported by traceable reference: PMID 10949543]
Other statements:
- Dsg3 (located in desmosome) [author statement supported by traceable reference: PMID 12705872]
- Dsg3 (located in plasma membrane) [author statement supported by traceable reference: PMID 10949543]
- Dsg3 (located in spot adherens junction) [author statement supported by traceable reference: PMID 10949543]